Reaction: L-threonine [side 1] = L-threonine [side 2]
Mass and charge balanced. Transport between compartments.
Compounds:
- L-threonine (MNXM142; chebi:57926), C4H9NO3, charge 0, SMILES C[C@@H](O)[C@H]([NH3+])C(=O)[O-]

The same reaction in each source database:
- BiGG: L-Threonine [model boundary] = L-Threonine [extracellular]
- BiGG: L-Threonine [model boundary] = L-Threonine [cytosol]
- BiGG: L-Threonine [periplasm] = L-Threonine [extracellular]
- BiGG: L-Threonine [cytosol] = L-Threonine [extracellular]
- BiGG: L-Threonine [mitochondrion] = L-Threonine [cytosol]
- Rhea: L-threonine(in) = L-threonine(out)
- SABIO-RK: L-Threonine [inside] <=> L-Threonine [outside]
- ModelSEED: L-Threonine [inside] = L-Threonine [outside]
- ModelSEED: L-Threonine [outside] = L-Threonine [inside]
- VMH: L-threonine [extracellular] => L-threonine [periplasm]
- VMH: L-threonine [lysosome] => L-threonine [cytosol]
- VMH: L-threonine [cytosol] => L-threonine [mitochondrion]
- VMH: L-threonine [extracellular] => L-threonine [cytosol]

Names: L-Threonine exchange; Sink thr L; L-threonine transport via diffusion (extracellular to periplasm); Major Facilitator(MFS); Transport reaction; EX_thr_L_e; L-threonine transport via diffusion; THRtex; Transport of L-threonine; TRANS-RXNBWI-115362.ce.maizeexp.THR_THR; Transport of L-threonine, mitochondrial; U128
EC numbers: 2.A.1.44.1
Source identifiers: BiGG EX_thr__L_e, BiGG SK_thr__L_c, BiGG THRtex, BiGG r2534, BiGG thr_mt, Rhea 35019, SABIO-RK 13464, ModelSEED rxn09307, ModelSEED rxn10898, ModelSEED rxn13117, VMH THR_Ltex, VMH r0925, VMH r1440, VMH r2534
MetaNetX MNXR104852
